MNXR201083: reaction in the MetaNetX namespace

Reaction: (R)-pantothenate (MNXM1371612) + phosphate (MNXM9) = (R)-4'-phosphopantothenate (MNXM735771) + H2O (WATER)
Mass and charge balanced.
Compounds:
- (R)-pantothenate (MNXM1371612; chebi:29032), C9H16NO5, charge -1, SMILES CC(C)(CO)[C@@H](O)C(=O)NCCC(=O)[O-]
- phosphate (MNXM9; chebi:43474), HO4P, charge -2, SMILES [H]OP(=O)([O-])[O-]
- (R)-4'-phosphopantothenate (MNXM735771; chebi:10986), C9H15NO8P, charge -3, SMILES CC(C)(COP(=O)([O-])[O-])[C@@H](O)C(=O)NCCC(=O)[O-]
- H2O (WATER; mnx:WATER), H2O, charge 0, SMILES [H]O[H]

The same reaction in each source database:
- Rhea 68332: (R)-4'-phosphopantothenate + H2O = (R)-pantothenate + phosphate
